# Thermospine
KEGG compound C10789
Also called: (-)-Thermopsine

Properties
* Formula: C15H20N2O
* Exact mass: 244.1576
* Mol weight: 244.33

Classification
* Phytochemical compounds > Alkaloids > Alkaloids derived from lysine > Quinolizidine alkaloids

Cross-references
* CAS: 486-90-8
* PubChem: 12972
* ChEBI: 9524
* KNApSAcK: C00002238
* J-GLOBAL: J17.837C
